L-tryptophan biosynthesis in Picosynechococcus sp. (strain ATCC 27264 / PCC 7002 / PR-6) (Agmenellum quadruplicatum)

Class: Amino-acid biosynthesis

Sub-pathway: L-tryptophan from chorismate
Step 3 of 5: N-(5'-phosphoribosyl)anthranilate isomerase, gene trpF (SYNPCC7002_A2854), UniProt B1XNB2, EC 5.3.1.24
  N-(5-phospho-beta-D-ribosyl)anthranilate = 1-(2-carboxyphenylamino)-1-deoxy-D-ribulose 5-phosphate [RHEA:21540]
  Evidence for the pathway: by sequence model
Step 5 of 5: Tryptophan synthase alpha chain, gene trpA (SYNPCC7002_A0562), UniProt Q8KX32, EC 4.2.1.20
  (1S,2R)-1-C-(indol-3-yl)glycerol 3-phosphate + L-serine = D-glyceraldehyde 3-phosphate + L-tryptophan + H2O [RHEA:10532]
  Evidence for the pathway: by sequence model
